NTS
Organism: Homo sapiens
Identifier: P30990
Protein name: Neurotensin/neuromedin N

Regulation collected from pathway and interaction resources:
- Signalling regulators without a cited paper, each activates NTS: EGFR, FOS, JUN, LOXHD1, NR3C1, PRKD1, RAP1A, RAPGEF3, TRH [Wang]
- Signalling regulators without a cited paper, each inhibits NTS: KIDINS220, PKD1 [Wang]
- FOSB+JUN complex induces transcription of NTS [ExTRI, GEREDB, TRRUST; PMID 11093935, 7476995, 7675173, 7791794, 7804603, 7914659, 8182549, 9288121]
- FOSB+JUNB complex induces transcription of NTS [ExTRI, GEREDB, TRRUST; PMID 11093935, 7476995, 7675173, 7791794, 7804603, 7914659, 8182549, 9288121]
- FOSB+JUND complex induces transcription of NTS [ExTRI, GEREDB, TRRUST; PMID 11093935, 7476995, 7675173, 7791794, 7804603, 7914659, 8182549, 9288121]
- FOSL1+JUN complex induces transcription of NTS [ExTRI, GEREDB, TRRUST; PMID 11093935, 7476995, 7675173, 7791794, 7804603, 7914659, 8182549, 9288121]
- FOSL1+JUNB complex induces transcription of NTS [ExTRI, GEREDB, TRRUST; PMID 11093935, 7476995, 7675173, 7791794, 7804603, 7914659, 8182549, 9288121]
- FOSL1+JUND complex induces transcription of NTS [ExTRI, GEREDB, TRRUST; PMID 11093935, 7476995, 7675173, 7791794, 7804603, 7914659, 8182549, 9288121]
- FOSL2+JUN complex induces transcription of NTS [ExTRI, GEREDB, TRRUST; PMID 11093935, 7476995, 7675173, 7791794, 7804603, 7914659, 8182549, 9288121]
- FOSL2+JUNB complex induces transcription of NTS [ExTRI, GEREDB, TRRUST; PMID 11093935, 7476995, 7675173, 7791794, 7804603, 7914659, 8182549, 9288121]
- FOSL2+JUND complex induces transcription of NTS [ExTRI, GEREDB, TRRUST; PMID 11093935, 7476995, 7675173, 7791794, 7804603, 7914659, 8182549, 9288121]
- FOS+JUN complex induces transcription of NTS [ExTRI, GEREDB, TRRUST; PMID 11093935, 7476995, 7675173, 7791794, 7804603, 7914659, 8182549, 9288121]
- FOS+JUNB complex induces transcription of NTS [ExTRI, GEREDB, TRRUST; PMID 11093935, 7476995, 7675173, 7791794, 7804603, 7914659, 8182549, 9288121]
- FOS+JUND complex induces transcription of NTS [ExTRI, GEREDB, TRRUST; PMID 11093935, 7476995, 7675173, 7791794, 7804603, 7914659, 8182549, 9288121]
- JUN complex induces transcription of NTS [ExTRI, GEREDB, TRRUST; PMID 11093935, 7476995, 7675173, 7791794, 7804603, 7914659, 8182549, 9288121]
- JUNB complex induces transcription of NTS [ExTRI, GEREDB, TRRUST; PMID 11093935, 7476995, 7675173, 7791794, 7804603, 7914659, 8182549, 9288121]
- JUNB+JUND complex induces transcription of NTS [ExTRI, GEREDB, TRRUST; PMID 11093935, 7476995, 7675173, 7791794, 7804603, 7914659, 8182549, 9288121]
- JUND complex induces transcription of NTS [ExTRI, GEREDB, TRRUST; PMID 11093935, 7476995, 7675173, 7791794, 7804603, 7914659, 8182549, 9288121]
- JUN+JUNB complex induces transcription of NTS [ExTRI, GEREDB, TRRUST; PMID 11093935, 7476995, 7675173, 7791794, 7804603, 7914659, 8182549, 9288121]
- JUN+JUND complex induces transcription of NTS [ExTRI, GEREDB, TRRUST; PMID 11093935, 7476995, 7675173, 7791794, 7804603, 7914659, 8182549, 9288121]
- FOS (Protein c-Fos) induces transcription of NTS [GEREDB, RegNetwork, TRED, TRRUST, DoRothEA confidence A; PMID 7675173, 7791794, 7804603, 7914659, 8182549]
- JUN (Transcription factor Jun) induces transcription of NTS [ExTRI, GEREDB, JASPAR, RegNetwork, TRED, TRRUST, DoRothEA confidence A; PMID 7476995, 7791794]
- ATF1 (Cyclic AMP-dependent transcription factor ATF-1) induces transcription of NTS [RegNetwork, TRED, TRRUST, DoRothEA confidence A; PMID 7791794]
- CREB1 (Cyclic AMP-responsive element-binding protein 1) induces transcription of NTS [RegNetwork, TRED, TRRUST, DoRothEA confidence A; PMID 7791794]
- JUND (Transcription factor JunD) induces transcription of NTS [TRRUST, DoRothEA confidence D; PMID 7791794]
- NR2F2 (COUP transcription factor 2) induces transcription of NTS [TRRUST, DoRothEA confidence D; PMID 21030593]
- NR3C1 (Glucocorticoid receptor) induces transcription of NTS [ExTRI, GEREDB, NTNU.Curated; PMID 7476995]
- Binding partners, no direction known: ACE2 [HPRD, IntAct; PMID 11815627, 10969042]; NLN [HINT, HPRD; PMID 12609826, 29183787, 7836437, 8869556]

Intercellular roles and location: extracellular, intracellular, ligand, secreted